PIAS3: pathway-derived functional interactions
Reactome functional interaction network. Organism: Homo sapiens.

- PIAS3 acts on [activation] MYB, SMAD2, SMAD3, SMAD4.
- PIAS3 acts on [catalysis, same complex] MITF.
- PIAS3 acts on [catalysis] AURKB, BIRC5, CDCA8, ESR1, INCENP, MBD1, MTA1, NR5A1, NRIP1, PGR, RELA, RORA, SUMO1, SUMO2, SUMO3, UBE2I.
- PIAS3 acts on and is inhibited (-) by [activation, inhibition] PIAS4.
- PIAS3 is acted on by [activation] IL6, IL6R, IL6ST, JAK1, LMO4.
- PIAS3 is acted on by [expression control] TP53.
- PIAS3 is functionally linked, without direction, to [same complex, shared input] STAT3.
- PIAS3 is functionally linked, without direction, to [same complex] CREBBP, EP300.
- PIAS3 is functionally linked, without direction, to [same reaction] AAAS, AR, NDC1, NUP107, NUP133, NUP153, NUP155, NUP160, NUP188, NUP205, NUP210, NUP214, NUP35, NUP37, NUP42, NUP43, NUP50, NUP54, NUP58, NUP62, NUP85, NUP88, NUP93, NUP98, POM121, POM121C, RAE1, RANBP2, RANGAP1, SEH1L, TPR.